A disintegrin and metalloproteinase with thrombospondin motifs 2 (gene ADAMTS2, UniProt O95450, HMDBP10018, locus 5qter); also called ADAM-TS 2, ADAM-TS2, ADAMTS-2, PC I-NP, Procollagen I N-proteinase, Procollagen I/II amino propeptide-processing enzyme, Procollagen N-endopeptidase, pNPI

Organism: Homo sapiens
Type: enzyme
EC: 3.4.24.14
Location: Secreted; extracellular space; extracellular matrix
General function: Involved in metalloendopeptidase activity
Specific function: Cleaves the propeptides of type I and II collagen prior to fibril assembly. Does not act on type III collagen. May also play a role in development that is independent of its role in collagen biosynthesis
Domains: TSP_1 (PF00090), ADAM_spacer1 (PF05986), Pep_M12B_propep (PF01562), Reprolysin (PF01421)

Associated metabolites
Zinc

Gene Ontology
Component: extracellular region part; extracellular matrix; proteinaceous extracellular matrix
Function: cation binding; metalloendopeptidase activity; endopeptidase activity; metallopeptidase activity; peptidase activity, acting on l-amino acid peptides; peptidase activity; ion binding; hydrolase activity; transition metal ion binding; zinc ion binding; catalytic activity; binding; metal ion binding
Process: metabolic process; proteolysis; protein metabolic process; macromolecule metabolic process

References
PMID 15372022, PMID 10417273